ZntR regulon
Psychromonas sp. CNPT3, RegPrecise 3

Biological process: Zinc resistance
Effector: Zinc ion, (Zn2+)
Regulator family: MerR
Regulator locus tag: PCNPT3_08420
Regulog: ZntR - Psychromonadaceae/Aeromonadales
Regulator type: Transcription factor
Regulation mode: activator
Size: 2 genes in 1 operons
Method: comparative genomics reconstruction; positions are relative to the first gene's start codon

Regulated operons:
Operon zntR-PF03773
  Site: ACCTTAGATTCAACTCTAAGGT at -73 (score 6.1)
  zntR (PCNPT3_08420): Zinc resistance transcriptional regulator, MerR family
  PF03773 (PCNPT3_08425): Putative permease of unknown function DUF318
